# Coatomer subunit beta' (gene COPB2, UniProt P35606, HMDBP08330, locus 3q23); also called Beta'-COP, Beta'-coat protein, p102

Organism: Homo sapiens
Location: Cytoplasm; Golgi apparatus membrane; Peripheral membrane protein; Peripheral membrane protein; Cytoplasmic vesicle; Cytoplasmic side; Cytoplasmic side; COPI-coated vesicle membrane
General function: Involved in structural molecule activity
Specific function: This coatomer complex protein, essential for Golgi budding and vesicular trafficking, is a selective binding protein (RACK) for protein kinase C, epsilon type. It binds to Golgi membranes in a GTP-dependent manner
Domains: WD40 (PF00400), Coatomer_WDAD (PF04053)

## Associated metabolites
Guanosine triphosphate

## Gene Ontology
Component: membrane coat; protein complex; macromolecular complex
Function: structural molecule activity; binding; protein binding
Process: vesicle-mediated transport; intracellular protein transport; protein transport; transport; establishment of localization

## References
PMID 15489334, PMID 19608861, PMID 18669648, PMID 19690332, PMID 18691976, PMID 17081983, PMID 17924679, PMID 19413330, PMID 18083107, PMID 12665801, PMID 8335000